TRNA-queuosine biosynthesis in Acinetobacter baumannii (strain AB0057)

Class: tRNA modification

Member: S-adenosylmethionine:tRNA ribosyltransferase-isomerase, gene queA (AB57_3412), UniProt B7I973, EC 2.4.99.17
  7-aminomethyl-7-carbaguanosine(34) in tRNA + S-adenosyl-L-methionine = epoxyqueuosine(34) in tRNA + adenine + L-methionine + 2 H(+) [RHEA:32155]
  Location: Cytoplasm
  Evidence for the pathway: by sequence model
Member: NADPH-dependent 7-cyano-7-deazaguanine reductase, gene queF (AB57_2746), UniProt B7I3J1, EC 1.7.1.13
  7-aminomethyl-7-carbaguanine + 2 NADP(+) = 7-cyano-7-carbaguanine + 2 NADPH + 3 H(+) [RHEA:13409]
  Location: Cytoplasm
  Function: Catalyzes the NADPH-dependent reduction of 7-cyano-7-deazaguanine (preQ0) to 7-aminomethyl-7-deazaguanine (preQ1).
  Evidence for the pathway: by sequence model
Member: Queuine tRNA-ribosyltransferase, gene tgt (AB57_3415), UniProt B7I976, EC 2.4.2.29
  7-aminomethyl-7-carbaguanine + guanosine(34) in tRNA = 7-aminomethyl-7-carbaguanosine(34) in tRNA + guanine [RHEA:24104]
  Cofactors: Zn(2+)
  Function: Catalyzes the base-exchange of a guanine (G) residue with the queuine precursor 7-aminomethyl-7-deazaguanine (PreQ1) at position 34 (anticodon wobble position) in tRNAs with GU(N) anticodons (tRNA-Asp, -Asn, -His and -Tyr). Catalysis occurs through a double-displacement mechanism. The nucleophile active site attacks the C1' of nucleotide 34 to detach the guanine base from the RNA, forming a covalent enzyme-RNA intermediate. The proton acceptor active site deprotonates the incoming PreQ1, allowing a nucleophilic attack on the C1' of the ribose to form the product. After dissociation, two additional enzymatic reactions on the tRNA convert PreQ1 to queuine (Q), resulting in the hypermodified nucleoside queuosine (7-(((4,5-cis-dihydroxy-2-cyclopenten-1-yl)amino)methyl)-7-deazaguanosine).
  Evidence for the pathway: by sequence model
